slc16a6a (ZFIN:ZDB-GENE-110208-1)
GO-CAM causal activity model. Organism: Danio rerio.

Annotated activities:
- slc16a6a has monocarboxylic acid transmembrane transporter activity [PMID 22302940]